propionaldehyde
Oryctolagus cuniculus, Comparative Toxicogenomics Database, MeSH C005556

Interactions in context:
- propionaldehyde inhibits the reaction [Zinc binds to MT2 protein] (PMID 16930132)
